Organism: Rhodococcus jostii (strain RHA1)

Sub-pathway: dUMP from dCTP
Step 1 of 1: dCTP deaminase, dUMP-forming, gene dcd (RHA1_ro05342), UniProt Q0S5R4, EC 3.5.4.30
  dCTP + 2 H2O = dUMP + NH4(+) + diphosphate [RHEA:19205]
  Function: Bifunctional enzyme that catalyzes both the deamination of dCTP to dUTP and the hydrolysis of dUTP to dUMP without releasing the toxic dUTP intermediate.
  Evidence for the pathway: by sequence model

Pathway: dUMP biosynthesis (pyrimidine metabolism) in Rhodococcus jostii (strain RHA1).
